MNXR184471: fructose-bisphosphate aldolase

Reaction: sedoheptulose 1-phosphate = 2 H(+) + D-erythrose + dihydroxyacetone phosphate
Mass and charge balanced.
Compounds:
- sedoheptulose 1-phosphate (MNXM1101891; chebi:9082), C7H15O10P, charge 0, SMILES O=C(COP(=O)(O)O)[C@@H](O)[C@H](O)[C@H](O)[C@H](O)CO
- H(+) (MNXM1; mnx:PROTON), H, charge 1, SMILES [H+]
- D-erythrose (MNXM737002; chebi:27904), C4H8O4, charge 0, SMILES O=C[C@H](O)[C@H](O)CO
- dihydroxyacetone phosphate (MNXM77; chebi:57642), C3H5O6P, charge -2, SMILES O=C(CO)COP(=O)([O-])[O-]
EC numbers: 4.1.2.13 (fructose-bisphosphate aldolase)

The same reaction in each source database:
- MetaCyc RXN-19916: D-sedoheptulose 1-phosphate <=> glycerone phosphate + D-erythrose
- ModelSEED rxn42184: Sedoheptulose 1-phosphate = Glycerone-phosphate + D-Erythrose
